Cancer-relevant signaling pathways
PCB exposure and potential future cancer incidence in Slovak children: an assessment from molecular finger printing by Ingenuity Pathway Analysis (IPA®) derived from experimental and epidemiological investigations. Somiranjan Ghosh, et al. Environ Sci Pollut Res Int. 2018 Jun;25(17):16493-16507. PMC5953777, F3

Differentially expressed genes in the important cancer-relevant signaling pathways and their connectivity in the 45-month-old PCB exposed population in Slovakia, showing genes with significant effects on expression levels (with ≥ 1.5-fold change, t test, p < 0.05) with some downstream effects, e.g., DNA repair, DNA fragmentation, chromatin condensation, cell shrinkage & membrane blebbing, caspase-independent DNA fragmentation, and apoptosis. Geometric figures in red denote up-regulated genes and those in green indicate down-regulation. Canonical pathways (functions/signaling; CP) viz., p53 signaling, prostate cancer signaling, NF-kB signaling, G-protein coupled receptor signaling, endometrial cancer signaling, ovarian cancer signaling, cell cycle: G2/M DNA damage checkpoint regulation, p38 MAPK signaling, and aryl hydrocarbon receptor signaling that are highly represented are shown within the box. Genes in uncolored notes were not identified as differentially expressed in our experiment

Automatic matches of the figure's words to Homo sapiens gene names (unchecked): CP, IK, BAD, BID, BAX, PSS, CAD, ROCK1
